# Crp regulon

Organism: Proteus mirabilis HI4320
Source: RegPrecise 3
Regulator type: Transcription factor
Regulation mode: activator (repressor)
Size: 210 genes in 122 operons
Method: comparative genomics reconstruction; positions are relative to the first gene's start codon

Regulated operons:
- crp. Site: TATTATAATCTATTCCTTATTA at -135 (score 3.3). Genes: crp (PMI2820): cyclic AMP receptor protein.
- fadL. Sites: AAGTGTTAATTATCTATCATAA at -326 (score 3.7); TAATGTTAACTAAATCCCAAAT at -186 (score 4.2). Genes: fadL (PMI1810): Long-chain fatty acid transport protein.
- rpoS. Sites: ATAATTGCTGTTAATAACTAAT at -216 (score 3.2); AACTGGTAAATCGATCTCATTA at -63 (score 3.2). Genes: rpoS (PMI2236): RNA polymerase sigma factor RpoS.
- folE-yeiB. Site: TAATGTGATTCAGCTCATCTAA at -86 (score 4.9). Genes: folE (PMI0639): GTP cyclohydrolase I; yeiB (PMI0640): conserved inner membrane protein.
- ubiG. Sites: TGGTGTGATTTCTCTGGCAATG at -214 (score 3.5); TTTCGCGATTCTCTTCGATTTA at -89 (score 3.4). Genes: ubiG (PMI1733): 3-demethylubiquinone-9 3-methyltransferase (EC 2.1.1.64).
- pdhR-aceE-aceF. Sites: TGTTTTTAATCTTTTCTAATAA at -218 (score 3.1); TAATGCGATCTAGTTATCAAAT at -199 (score 4.4); AAATTTGATGAATTTATCAAAT at -181 (score 4.2); ATTTGTTAAAATTTGCAGGTTT at -158 (score 3); TTTTATGATTTCGCTCAACAAC at -138 (score 3.9); CTTTGTTACTTTATTATCCATT at -95 (score 3.1); TACTTTATTATCCATTACATTA at -89 (score 3.1). Genes: pdhR (PMI2047): Transcriptional repressor for pyruvate dehydrogenase complex; aceE (PMI2046): Pyruvate dehydrogenase E1 component (EC 1.2.4.1); aceF (PMI2045): Dihydrolipoamide acetyltransferase component of pyruvate dehydrogenase complex (EC 2.3.1.12).
- ackA-pta. Site: AAGCATGATGCGTATCATTAAT at -123 (score 3.6). Genes: ackA (PMI1771): acetate kinase; pta (PMI1772): phosphate acetyltransferase.
- acs-yjcH-actP. Site: TTTCGTGATCTTATGCGCAAAA at -97 (score 4.5). Genes: acs (PMI3037): acetyl-coenzyme A synthetase; yjcH (PMI3038): membrane protein; actP (PMI3039): acetate permease.
- adhE. Sites: TATTGTGATGTAGATCACTTTA at -246 (score 5.4); AAAGGAGATCTTTTTAAAATAT at -187 (score 3.7). Genes: adhE (PMI1486): Alcohol dehydrogenase (EC 1.1.1.1); Acetaldehyde dehydrogenase (EC 1.2.1.10).
- ansB. Site: ATTCGTTCTATTTATCACGGAA at -81 (score 3.6). Genes: ansB (PMI0708): periplasmic L-asparaginase II.
- aphA. Sites: AAGTGTTAGATAGATCAAAAAA at -148 (score 4.3); TAACGTGCGCTATATCTCATTT at -87 (score 4.3); TTCTGTGATTAATATAAAAATT at -34 (score 4.3). Genes: aphA (PMI0729): acid phosphatase/phosphotransferase.
- argE. Site: TAATGTATTTTTATTCAAAAAA at -65 (score 3.9). Genes: argE (PMI3236): acetylornithine deacetylase.
- argR. Sites: TTTTGAGAAATAATTCCAATAA at -267 (score 3.6); TTTTTTGAGTTAACACACAAAA at -129 (score 4.2). Genes: argR (PMI3399): arginine repressor.
- aroF-tyrA. Site: TTATTTTATCTTAGTCACATTT at -214 (score 4.5). Genes: aroF (PMI0387): phospho-2-dehydro-3-deoxyheptonate aldolase; tyrA (PMI0388): T-protein [includes: chorismate mutase and prephenate dehydrogenase].
- aroH. Site: TATTGTGATCTTAATCACTGGG at -55 (score 3.9). Genes: aroH (PMI1423): phospho-2-dehydro-3-deoxyheptonate aldolase.
- aspA-dcuA. Site: ATCCATGAGATAGATCACAAAA at -206 (score 4.1). Genes: aspA (PMI2546): aspartate ammonia-lyase; dcuA (PMI2547): anaerobic C-4-dicarboxylate symporter.
- atpI-atpB-atpE-atpF-atpH-atpA-atpG-atpD-atpC. Site: TTGTGTGTTCTAGATCACATTA at -259 (score 5). Genes: atpI (PMI3057): ATP synthase subunit I; atpB (PMI3058): ATP synthase subunit A; atpE (PMI3059): ATP synthase subunit C; atpF (PMI3060): ATP synthase subunit B; atpH (PMI3061): ATP synthase subunit D; atpA (PMI3062): ATP synthase subunit A; atpG (PMI3063): ATP synthase subunit C; atpD (PMI3064): ATP synthase subunit B; atpC (PMI3065): ATP synthase epsilon subunit.
- b1821. Sites: AATTATTATCAATATCATCTTT at -272 (score 3.8); TAATATGTTGCCTTTCATAAAT at -237 (score 3.9). Genes: b1821 (PMI1608): hypothetical protein.
- bax. Site: AAATTTGAGTTAAATAGCATTA at -233 (score 4.2). Genes: bax (PMI2667): hypothetical protein.
- caiT-caiA-caiB-caiC2-caiD-caiE. Site: TAGTGTGAAGTGAATAACAGAA at -209 (score 4.5). Genes: caiT (PMI2654): L-carnitine/gamma-butyrobetaine antiporter; caiA (PMI2655): crotonobetainyl-CoA dehydrogenase; caiB (PMI2656): crotonobetainyl-CoA:carnitine CoA-transferase; caiC2 (PMI2657): crotonobetaine/carnitine-CoA ligase; caiD (PMI2658): carnitinyl-CoA dehydratase; caiE (PMI2659): hypothetical protein.
- cdd. Sites: ATTTGAGATGTATCTCCCAATT at -132 (score 4.4); AAATATGATTTTAATCACATAT at -82 (score 5.1). Genes: cdd (PMI0643): cytidine deaminase.
- clpS-clpA. Sites: TGTCTTTATTTACTTAACATTA at -268 (score 3.7); AACTTTGATGTAGCTAACGCTT at -148 (score 4.1). Genes: clpS (PMI0689): ATP-dependent Clp protease adaptor protein; clpA (PMI0690): ATP-dependent CLP protease ATP-binding subunit.
- coaE-yacF-yacG. Site: TCTTGTGATAAAAATCAGTTTA at -80 (score 3.8). Genes: coaE (PMI2052): dephospho-CoA kinase; yacF (PMI2053): hypothetical protein; yacG (PMI2054): zinc-binding protein.
- cspD. Site: AAGCGTTAGCTACATCAAAGTT at -163 (score 3.8). Genes: cspD (PMI0688): cold shock-like protein.
- cycA2. Site: TTCTGAGATTTGTGTCACAATA at -102 (score 4.4). Genes: cycA2 (PMI1614): D-alanine/D-serine/glycine permease.
- cydA-cydB-ybgT-ybgE. Site: AAATATGCTGTTACTAACCTAA at -247 (score 3.8). Genes: cydA (PMI0573): cytochrome d terminal oxidase, polypeptide subunit I; cydB (PMI0574): cytochrome D ubiquinol oxidase subunit II; ybgT (PMI0575): hypothetical protein; ybgE (PMI0576): hypothetical protein.
- cyoA-cyoB-cyoC-cyoD-cyoE. Sites: AAATTATAGTTAATTCACAATA at -194 (score 3.6); TTAATTACTTGTGATCACATTA at -147 (score 3.6); ACTTGTGATCACATTAACACAA at -141 (score 4.3). Genes: cyoA (PMI0108): cytochrome o ubiquinol oxidase subunit II; cyoB (PMI0107): cytochrome o ubiquinol oxidase subunit I; cyoC (PMI0106): cytochrome o ubiquinol oxidase subunit III; cyoD (PMI0105A): cytochrome o ubiquinol oxidase subunit IV; cyoE (PMI0105): protoheme IX farnesyltransferase.
- cytR. Sites: TTTTGCGAACTACCTCATAAAA at -207 (score 4.3); AAAAACGATTGGTATCACACTT at -189 (score 3.9). Genes: cytR (PMI3218): transcriptional repressor.
- dadA-dadX. Site: AAATGTGATTTGACTCTAAAAT at -121 (score 4.7). Genes: dadA (PMI1509): D-amino acid dehydrogenase small subunit; dadX (PMI1508): alanine racemase.
- deaD. Site: TAATTTGAGCCAGTTCACATTT at -80 (score 5). Genes: deaD (PMI3424): ATP-independent RNA helicase.
- deoC-deoA-deoB-deoD. Sites: ATATGTGAGTTACTTCGCAACT at -267 (score 4.4); TTTTGTGATTCTGATCACAATT at -135 (score 5.6); TATTGTGACAGAAAGCACATCT at -83 (score 4.5). Genes: deoC (PMI2416): 2-deoxyribose-5-phosphate aldolase; deoA (PMI2415): thymidine phosphorylase; deoB (PMI2414): phosphopentomutase; deoD (PMI2413): purine nucleoside phosphorylase.
- guaB-guaA. Site: TCATGTGAGCCAGATCAAATTT at -173 (score 4.7). Genes: guaB (PMI1546): inosine-5'-monophosphate dehydrogenase; guaA (PMI1545): bifunctional GMP synthase/glutamine amidotransferase protein.
- dsdC. Sites: TATTGTTAAACATATTGAATAT at -199 (score 3.6); ATAGGTGATCAGATGCACAAAT at -117 (score 4.4). Genes: dsdC (PMI0184): DNA-binding transcriptional dual regulator.
- dsdX-dsdA. Sites: ATTTGTGCATCTGATCACCTAT at -126 (score 4.4); ATATTCAATATGTTTAACAATA at -44 (score 3.6). Genes: dsdX (PMI0186): DsdX permease; dsdA (PMI0187): D-serine dehydratase.
- dusB-fis. Site: TTTCGCGATTTGGTTAAACTTT at -94 (score 3.8). Genes: dusB (PMI3623): tRNA-dihydrouridine synthase B; fis (PMI3622): DNA-binding protein Fis.
- epd-pgk. Site: AAATGTTAACAAGAGCACATTT at -253 (score 4.4). Genes: epd (PMI0241): D-erythrose 4-phosphate dehydrogenase; pgk (PMI0242): phosphoglycerate kinase.
- fadB. Site: CATTGTGATCAGCCCTACATTT at -109 (score 4.1). Genes: fadB (PMI3550): 4-enzyme protein: 3-hydroxyacyl-CoA dehydrogenase; 3-hydroxybutyryl-CoA epimerase; delta(3)-cis-delta(2)-trans-enoyl-CoA isomerase; enoyl-CoA hydratase.
- fadD-rnd. Site: TTTAGTGATACACTTCGCATCT at -121 (score 4.4). Genes: fadD (PMI1166): long-chain-fatty-acid--CoA ligase; rnd (PMI1167): ribonuclease D.
- fadH. Sites: TATTATTATATGATTAAAAAAT at -213 (score 3.8); TTCCATGATTAAGATCACAACT at -103 (score 3.8). Genes: fadH (PMI3702): 2,4-dienoyl-CoA reductase [NADPH] (2,4-dienoyl coenzyme A reductase).
- fadR. Sites: TTTTATGATGCCATTCACTATT at -111 (score 4.4); ATGGTTGAGCTATATCAAAATT at -84 (score 3.8). Genes: fadR (PMI1510): fatty acid metabolism regulator.
- fdrA-ylbE-ylbF-ybcF. Site: AACTGTGACTTTAATCACTCTA at -191 (score 4.2). Genes: fdrA (PMI2202): membrane protein FdrA; ylbE (PMI2201): hypothetical protein; ylbF (PMI2200): hypothetical protein; ybcF (PMI2199): carbamate.
- fixA-fixB-fixC-fixX-PMI2649. Sites: ATTGTTGATCCAGATAACAATA at -216 (score 4.3); ATTGGTGATGTATTTAGCAATA at -157 (score 4.3); ATTGGTGATCTAGATTTAATTT at -98 (score 4). Genes: fixA (PMI2653): electron transfer flavoprotein, beta subunit; fixB (PMI2652): electron transfer flavoprotein alpha subunit for carnitine metabolism; fixC (PMI2651): FAD-dependent oxidoreductase subunit for carnitine metabolism; fixX (PMI2650): ferredoxin-like protein; PMI2649: MFS-family transporter.
- flhD-flhC. Site: TGAAATGATCGTAATCAAGTAA at -158 (score 3.6). Genes: flhD (PMI1672): DNA-binding transcriptional dual regulator with FlhC; flhC (PMI1671): DNA-binding transcriptional dual regulator with FlhD.
- focA-pflB. Site: TTTTTTGATAAAATTTAAAAAA at -188 (score 4). Genes: focA (PMI0706): formate transporter; pflB (PMI0705): formate acetyltransferase.
- fruK. Site: AAACGTGATTTAGATCTAACTT at -254 (score 4.6). Genes: fruK (PMI2157): 1-phosphofructokinase.
- fxsA. Site: TTTTGTGATCTATCTCATGGAT at -188 (score 4.7). Genes: fxsA (PMI2545): suppressor of F plamsid exlusion of phage T7.
- gapA-yeaD. Site: AAATGTGATACATTTCACATAA at -226 (score 5.6). Genes: gapA (PMI1504): glyceraldehyde-3-phosphate dehydrogenase; yeaD (PMI1505): Aldose 1-epimerase.
- glnA-glnL-glnG. Sites: AATTGTGATCCTTTTCACGCCT at -270 (score 4.7); AATTGTGCAACTATTCAGACTT at -215 (score 3.8); ATTTGTGCAATAATTAAAAAAT at -181 (score 3.9). Genes: glnA (PMI2882): glutamine synthetase; glnL (PMI2883): nitrogen regulation protein NR(II); glnG (PMI2884): nitrogen regulation protein NR(I).
- glpA-glpB-glpC. Sites: TACTGTGAAGTAATACTCAGTT at -262 (score 3.7); ATTTGTGATTAGTATCACATAT at -170 (score 5.5). Genes: glpA (PMI3592): sn-glycerol-3-phosphate dehydrogenase subunit A; glpB (PMI3593): Glycerol-3-phosphate dehydrogenase subunit B; glpC (PMI3594): anaerobic glycerol-3-phosphate dehydrogenase subunit C.
- glpD. Site: AATTGTTATTTATATCACGCAG at -129 (score 4.4). Genes: glpD (PMI2930): glycerol-3-phosphate dehydrogenase.
- glpR2. Site: TAACATGATATTTTTAACTTTA at -32 (score 3.8). Genes: glpR2 (PMI2929): DNA-binding transcriptional repressor.
- glpF-glpK. Site: TTTCATGATGGGACACACAAAA at -132 (score 4). Genes: glpF (PMI3211): facilitator for glycerol uptake; glpK (PMI3210): glycerol kinase.
- glpT-glpQ. Sites: ATGTTTGATAATGAGCAAAAAC at -291 (score 3.6); ATATGTGATACTAATCACAAAT at -232 (score 5.4). Genes: glpT (PMI3591): glycerol-3-phosphate transporter; glpQ (PMI3590): glycerophosphoryl diester phosphodiesterase.
- glnH2-gltJ-gltK-gltL. Site: TATTGAGAGATAGCTCTCGTAT at -142 (score 4). Genes: glnH2 (PMI0437): glutamate and aspartate transporter subunit; gltJ (PMI0436): glutamate/aspartate ABC transporter, permease protein; gltK (PMI0435): glutamate/aspartate ABC transporter, permease protein; gltL (PMI0434): ABC transporter-related protein.
- gltS. Site: TTTAATGATCTGCGCCACAAAA at -210 (score 4). Genes: gltS (PMI2867): sodium/glutamate symporter.
- glyA. Site: TAGCGAGATGTGCCTCAAAAAG at -210 (score 3.8). Genes: glyA (PMI1867): serine hydroxymethyltransferase.
- gnd. Site: CTATGTGATCAGGTTAACAAAT at -71 (score 4.7). Genes: gnd (PMI0655): 6-phosphogluconate dehydrogenase, decarboxylating.
- gntK-gntU. Site: ATTTGCGAGACGCTTCACACTT at -137 (score 4.5). Genes: gntK (PMI2673): gluconate kinase 1; gntU (PMI2672): Low-affinity gluconate transporter (Gluconate permease).
- hpt. Site: TACTGTAATAAGTAACAAAATT at -154 (score 3.6). Genes: hpt (PMI0160): hypoxanthine phosphoribosyltransferase.
- lpp. Site: TTTTGTGAAATAACACGCATTT at -200 (score 4.4). Genes: lpp (PMI1409): major outer membrane lipoprotein.
- lrhA. Sites: TTGTATGATCTACATCTAACTT at -272 (score 4.1); AAATTTAATTTGTTACAAAAAA at -202 (score 3.7); ATATGTAATTTAAAAATCAAAA at -40 (score 3.7). Genes: lrhA (PMI1764): transcriptional regulator, LysR family.
- nagB-nagA-nagC. Site: ATTTGTGATTAAAGTCACCTAT at -217 (score 4.9). Genes: nagB (PMI0454): Glucosamine-6-phosphate deaminase (EC 3.5.99.6); nagA (PMI0453): N-acetylglucosamine-6-phosphate deacetylase (EC 3.5.1.25); nagC (PMI0452): N-acetylglucosamine-6P-responsive transcriptional repressor NagC, ROK family.
- nagE. Site: ATAGGTGACTTTAATCACAAAT at -150 (score 4.6). Genes: nagE (PMI0455): PTS system, N-acetylglucosamine-specific IIA component (EC 2.7.1.69) / PTS system, N-acetylglucosamine-specific IIB component (EC 2.7.1.69) / PTS system, N-acetylglucosamine-specific IIC component (EC 2.7.1.69).
- ndh. Site: TTTTTTGATATAAATCAACTTT at -157 (score 4.6). Genes: ndh (PMI0875): NADH dehydrogenase (EC 1.6.99.3).
- nhaA. Site: ATAAGCGATTGAGATCGAAAAA at -110 (score 3.9). Genes: nhaA (PMI0011): Na+/H+ antiporter NhaA type.
- nupC. Sites: AAGTGTGATCAACCTATCTTAT at -132 (score 3.9); TATTGTGACAATAATCACATCG at -80 (score 4.4); TAATGTTACGCGTTACATAAAA at -58 (score 3.8). Genes: nupC (PMI1822): Nucleoside permease NupC.
- nupC2. Site: TAGTGTGATTTAGATCTCATTT at -180 (score 5.2). Genes: nupC2 (PMI2418): Na+ dependent nucleoside transporter.
- ompW. Sites: AAATTTGATGTGGATCAATTAT at -168 (score 4.6); AGTTGTGATCGGCATTAGATCA at -85 (score 3.8). Genes: ompW (PMI1350): outer membrane protein W.
- pck. Site: ATTTGTGCATTAGTTCTCGTTA at -131 (score 4). Genes: pck (PMI3015): Phosphoenolpyruvate carboxykinase [ATP] (EC 4.1.1.49).
- pgi. Site: CAGTGAGATGTTAAACACAGTT at -245 (score 3.7). Genes: pgi (PMI2754): Glucose-6-phosphate isomerase (EC 5.3.1.9).
- ptsG. Site: AAACGTGACAGCTATCATATAT at -156 (score 4.5). Genes: ptsG (PMI2292): PTS system, glucose-specific IIB component (EC 2.7.1.69) / PTS system, glucose-specific IIC component (EC 2.7.1.69).
- ptsH-ptsI-crr. Sites: TTTTGTGGTAGAGATCAAACTT at -275 (score 4.4); TAACGTAACATGGCTTATATTA at -115 (score 3.6). Genes: ptsH (PMI1828): PTS system phosphocarrier protein; ptsI (PMI1829): Phosphoenolpyruvate-protein phosphotransferase of PTS system (EC 2.7.3.9); crr (PMI1830): PTS system, glucose-specific IIA component (EC 2.7.1.69).
- putP. Site: TAGTGTGAAGTTACATACAAAA at -220 (score 3.8). Genes: putP (PMI1615): Proline/sodium symporter PutP (TC 2.A.21.2.1).
- sdaC-sdaB. Site: ATTTGAGATGGTGATCACGGTA at -283 (score 4.3). Genes: sdaC (PMI0672): Serine transporter; sdaB (PMI0671): L-serine dehydratase 1.
- sdhC-sdhD-sdhA-sdhB. Site: AAAAGTGATCCCTCTCACTGTT at -264 (score 4.3). Genes: sdhC (PMI0565): Succinate dehydrogenase cytochrome b-556 subunit; sdhD (PMI0566): Succinate dehydrogenase hydrophobic membrane anchor protein; sdhA (PMI0567): Succinate dehydrogenase flavoprotein subunit (EC 1.3.99.1); sdhB (PMI0568): Succinate dehydrogenase iron-sulfur protein (EC 1.3.99.1).
- serA. Site: TTCAGTGATATATATCACACGA at -210 (score 4). Genes: serA (PMI2031): D-3-phosphoglycerate dehydrogenase.
- sodA. Site: TTTTGCGCATAAGATCACGAAA at -292 (score 3.7). Genes: sodA (PMI3036): Manganese superoxide dismutase (EC 1.15.1.1).
- spr. Site: TTACGTGCTTTAGAGCACGTTT at -129 (score 4.2). Genes: spr (PMI0831): predicted peptidase, outer membrane lipoprotein.
- scrT. Sites: AAACGTGAAATATCTAATGAAT at -223 (score 3.7); AATAGCGATCTATCGCACATAA at -141 (score 4.4); TTTAGTGCGTTAAATCACATAA at -100 (score 4.4). Genes: scrT (PMI0850): Sucrose permease, major facilitator superfamily.
- CKO_00488. Site: AATTGTGATAGCGCTATTATTT at -139 (score 4.2). Genes: CKO_00488 (PMI1778): LacI-family transcriptional regulator.
- talB. Site: TATTTTGATTTAGTTCTACTAT at -287 (score 4.3). Genes: talB (PMI0006): transaldolase B.
- thrA-thrB-thrC. Site: AAATTTGACATCTCTCTCGCTT at -232 (score 3.9). Genes: thrA (PMI0001): Aspartokinase (EC 2.7.2.4) / Homoserine dehydrogenase (EC 1.1.1.3); thrB (PMI0002): Homoserine kinase (EC 2.7.1.39); thrC (PMI0003): Threonine synthase (EC 4.2.3.1).
- udp. Sites: ATTTGTGATAACTATCACGTTT at -145 (score 5.1); ACAGGTGACGTCAATCACTAAA at -93 (score 3.6). Genes: udp (PMI3532): Uridine phosphorylase (EC 2.4.2.3).
- ushA. Site: ATATATAACCTACGTCATAAAA at -111 (score 3.7). Genes: ushA (PMI2177): UDP-sugar hydrolase (EC 3.6.1.45); 5'-nucleotidase (EC 3.1.3.5).
- uspA3. Sites: AGTTGTTCGCTTTTTCAAAAAA at -290 (score 3.6); AGTTGTGATCAAGGCAACATCT at -113 (score 3.8). Genes: uspA3 (PMI3009): Universal stress protein A.
- xylR. Site: TTGTGTGATAGTAATCACATAG at -93 (score 4.9). Genes: xylR (PMI1276): Xylose activator XylR (AraC family).
- yafK. Sites: AATTGTTACTATTTTCTCTTAT at -297 (score 3.7); TCGAGTGATTTAGCTCAAGCAA at -228 (score 3.7). Genes: yafK (PMI0351): hypothetical protein.
- ybiH-ybhG-ybhF-ybhS-ybhR. Site: AATTTTTAAATAAATCATGTTT at -160 (score 3.6). Genes: ybiH (PMI0619): putative transcriptional regulator; ybhG (PMI0618): hypothetical protein; ybhF (PMI0617): ABC transporter-related protein; ybhS (PMI0616): ABC-2 type transporter; ybhR (PMI0615): ABC-2 type transporter.
- ybhK. Site: TTTCGTTATATAATTTATAATA at -215 (score 3.8). Genes: ybhK (PMI0609): hypothetical protein.
- ycaI-msbA-lpxK. Sites: TTACGTGATCTTTCTCTATTTG at -212 (score 3.6); TTTTTAGAACAACTTCGCAAAA at -152 (score 3.6). Genes: ycaI (PMI0717): hypothetical protein; msbA (PMI0718): fused lipid transporter subunits of ABC superfamily: membrane component/ATP-binding component; lpxK (PMI0719): tetraacyldisaccharide 4'-kinase.
- ycdZ. Site: ATTAATAATATATATCAAACAA at -240 (score 3.7). Genes: ycdZ (PMI3124): hypothetical protein.
- ychE. Site: TAAAGTGATCTACATCACAATA at -290 (score 5.3). Genes: ychE (PMI1485): putative channel protein.
- ydcH. Sites: TTTATTTATAGAATTAACAATA at -276 (score 3.6); AATAGTGATGTTCGTATAAAAT at -236 (score 3.8); TTACTTGATATCGCTCTTGTTT at -114 (score 3.6); TAGTATGACACTCATCACTCAT at -43 (score 3.8). Genes: ydcH (PMI0991): hypothetical protein.
- ydcH. Site: TACTGAAATAGAGATCGCAATT at -41 (score 3.7). Genes: ydcH (PMI1956): hypothetical protein.
- ydhD. Site: TAATGTGCATTTATACACTTAT at -292 (score 3.6). Genes: ydhD (PMI1394): hypothetical protein.
- msrB-b1777. Site: TTATGTGAAATGTATCACATTT at -137 (score 5.3). Genes: msrB (PMI1503): methionine sulfoxide reductase B; b1777 (PMI1502): conserved hypothetical protein.
- hexR. Site: AACCGTTATAGATTTCTCCTTT at -58 (score 3.6). Genes: hexR (PMI1156): Phosphogluconate repressor HexR, RpiR family.
- yecF. Site: TAGCGTGATATCGATGACATAA at -202 (score 4.3). Genes: yecF (PMI1453): hypothetical protein.
- yfbV. Sites: ATTAATGATACGCATCATGCTT at -290 (score 3.7); AAACTTGATGCTAATTATAGTT at -260 (score 3.6). Genes: yfbV (PMI1770): putative cytoplasmic protein.
- raiA. Site: AAAAGTGATCTTGATCATGTTT at -82 (score 4.6). Genes: raiA (PMI0391): stationary phase translation inhibitor and ribosome stability factor.
- elbB-mtgA. Site: TTTTTTGATTATCATTACATAG at -174 (score 4.1). Genes: elbB (PMI3679): sigma cross-reacting protein 27A (SCRP-27A); mtgA (PMI3680): monofunctional biosynthetic peptidoglycan transglycosylase.
- uraA1. Site: TTTTGTGGCGCAGATCATTAAA at -54 (score 3.7). Genes: uraA1 (PMI2868): Xanthine permease.
- cstA2-yjiX-yjiA. Sites: ATTTTTTATGTAATTAATAGTT at -279 (score 3.6); ATTTGTTATCTCGATCACAAAA at -234 (score 5.2). Genes: cstA2 (PMI0142): Carbon starvation protein A paralog; yjiX (PMI0143): hypothetical protein; yjiA (PMI0144): ATP-binding protein.
- yjjI-yjjW. Site: TTATTTTAGATATATCTAATTT at -159 (score 3.7). Genes: yjjI (PMI2509): hypothetical protein; yjjW (PMI2510): predicted pyruvate formate lyase activating enzyme.
- mlc. Site: ATATGTGCTTTCCATCACGATT at -126 (score 4.7). Genes: mlc (PMI1292): ROK family transcriptional regulatory protein.
- yohJ-yohK. Site: TATTGTGATCCATAGCACACTT at -71 (score 5.2). Genes: yohJ (PMI0645): LrgA family protein; yohK (PMI0644): LrgB family protein.
- rpiA. Site: TAAAATGTTGTGTCTCAAATTT at -96 (score 3.8). Genes: rpiA (PMI2032): Ribose 5-phosphate isomerase A (EC 5.3.1.6).
- zwf. Site: AAGTATGACCTGTGTCTAACTT at -225 (score 3.7). Genes: zwf (PMI1157): Glucose-6-phosphate 1-dehydrogenase (EC 1.1.1.49).
- gdhA. Sites: AATCCTGATTTTATTAGCCTTT at -195 (score 3.4); AAACAATATCAACCTCACATAA at -88 (score 3.5). Genes: gdhA (PMI3008): NADP-specific glutamate dehydrogenase (EC 1.4.1.4).
- metK. Site: CACTGTGATTCAGTTTTCACAG at -275 (score 3.5). Genes: metK (PMI2095): S-adenosylmethionine synthetase (EC 2.5.1.6).
- hupB. Site: AATCGTGATGTGAATCATAATA at -216 (score 4.9). Genes: hupB (PMI0118): HU, DNA-binding transcriptional regulator, beta subunit.
- acnB. Site: TTATGTGAACGAATTAACATAG at -177 (score 4.5). Genes: acnB (PMI2040): Aconitate hydratase 2 (EC 4.2.1.3).
- lpdA. Site: GGTTGTGAGATCTGTCATGTTA at -133 (score 3.4). Genes: lpdA (PMI2044): Dihydrolipoamide dehydrogenase of pyruvate dehydrogenase complex (EC 1.8.1.4) @ Dihydrolipoamide dehydrogenase (EC 1.8.1.4).
- serC. Site: TATTTTTGTGTGCTACACATAA at -119 (score 3.5). Genes: serC (PMI0711): Phosphoserine aminotransferase (EC 2.6.1.52).
- ppdD-pulE. Site: TAATGCGAACTTGCTCTCAATA at -146 (score 4.3). Genes: ppdD (PMI2049): predicted major pilin subunit; pulE (PMI2050): conserved protein with nucleoside triphosphate hydrolase domain.
- argC-argB-argG-argH. Site: TTTTTTGAATAAAAATACATTA at -57 (score 3.6). Genes: argC (PMI3237): N-acetyl-gamma-glutamyl-phosphate reductase (EC 1.2.1.38); argB (PMI3238): Acetylglutamate kinase (EC 2.7.2.8); argG (PMI3239): Argininosuccinate synthase (EC 6.3.4.5); argH (PMI3240): Argininosuccinate lyase (EC 4.3.2.1).
- cyaA. Site: AGGTGTTAAATTGATCACGTTT at -130 (score 4). Genes: cyaA (PMI3333): Adenylate cyclase (EC 4.6.1.1).
- nirB-nirD. Site: TTTTGTGCACTTTATTAACAAT at -129 (score 3.5). Genes: nirB (PMI1479): nitrite reductase (NAD(P)H) subunit; nirD (PMI1478): nitrite reductase small subunit.
- proP. Site: AGCTATGATATAGGTCACATTT at -278 (score 4.4). Genes: proP (PMI3230): L-Proline/Glycine betaine transporter ProP.
- aceB-aceA. Site: ATTTTTGATTTTTGTAAAAACT at -68 (score 3.7). Genes: aceB (PMI2764): malate synthase A; aceA (PMI2763): isocitrate lyase.
- hupA. Site: AAACGTGATTTAGTGCTTGAAA at -183 (score 3.7). Genes: hupA (PMI2771): DNA-binding protein HU-alpha (HU-2).
- dcuB. Site: AACTATAACAACGATCAAAAAA at -138 (score 3.3). Genes: dcuB (PMI0389): C4-dicarboxylate transporter DcuB.

Biological process: Carbon catabolism
Effector: Cyclic 3',5'-AMP
Regulator family: CRP
Regulator locus tag: PMI2820
Regulog: Crp - Enterobacteriales
